Type: complex
Organism: Homo sapiens

Targets:
- [this complex] up-regulates Epigenetic_regulation (phenotype) (indirect). PMID 25195934

Regulator: Muscle cell-specific SWI/SNF SMARCA4 variant
Identifier: SIGNOR-C483
Members: ARID1A, ACTL6B, SMARCA4, ACTB, SMARCB1, SMARCD3, SMARCC2, DPF3, SMARCC1, SMARCD2, SMARCE1, SMARCD1